Aminosugars metabolism ( Aminosugars metabolism )

Organism: Homo sapiens
Source: INOH (Pathway Commons 12) MI0034900; GO: amino sugar metabolic process (GO:0006040)

Child pathways:
- UTP + N-Acetyl-D-glucosamine 1-phosphate = Pyrophosphate + UDP-N-acetyl-D-glucosamine ( Aminosugars metabolism ) (followed by: ; )
- N-Acetyl-D-glucosamine = N-Acetyl-D-mannosamine ( Aminosugars metabolism ) (followed by: ; ; )
- D-Glucosamine 6-phosphate + H2O = D-Fructose 6-phosphate + NH3 ( Aminosugars metabolism ) (followed by: )
- L-Glutamine + D-Fructose 6-phosphate = L-Glutamic acid + D-Glucosamine 6-phosphate ( Aminosugars metabolism ) (followed by: )
- N-Acetyl-D-glucosamine 1-phosphate = N-Acetyl-D-glucosamine 6-phosphate ( Aminosugars metabolism )

Steps, following the curated links (steps without a link are placed after those that make their inputs):

Step 1. Isomerization
Inputs: H2O + UDP-N-acetyl-D-glucosamine
Outputs: N-Acetyl-D-mannosamine + UDP
Takes place in: cell
Catalysed by: GNE
Where:
  UDP-N-acetyl-D-glucosamine = UDP-N-acetyl-alpha-D-glucosamine
Next: step 5, step 3

Step 2. Isomerization
Inputs: UDP-N-acetyl-D-glucosamine
Outputs: UDP-N-acetyl-D-mannosamine
Takes place in: cell
Catalysed by: GNE
Where:
  UDP-N-acetyl-D-mannosamine = UDP-N-acetyl-alpha-D-mannosamine

Step 3. Phosphorylation
Inputs: ATP + N-Acetyl-D-mannosamine
Outputs: ADP + N-Acetyl-D-mannosamine 6-phosphate
Takes place in: cell
Catalysed by: GNE
Next: step 4

Step 4. Transference
Inputs: N-Acetyl-D-mannosamine 6-phosphate + H2O + Phosphoenol-pyruvic acid
Outputs: N-Acetyl-neuraminate 9-phosphate + Orthophosphate
Takes place in: cell
Catalysed by: NANS
Where:
  N-Acetyl-neuraminate 9-phosphate = N-acetylneuraminic acid 9-phosphate

Step 5. Transference
Inputs: Phosphoenol-pyruvic acid + H2O + N-Acetyl-D-mannosamine
Outputs: Orthophosphate + N-Acetyl-neuraminic acid
Takes place in: cell
Catalysed by: NANS
Next: step 6

Step 6. Phosphorylation
Inputs: N-Acetyl-neuraminic acid + CTP
Outputs: CMP-N-acetyl-neuraminic acid + Pyrophosphate
Takes place in: cell
Catalysed by: CMAS
Where:
  CMP-N-acetyl-neuraminic acid = CMP-N-acetyl-beta-neuraminic acid

Step 7. Phosphorylation
Inputs: N-Acetyl-D-glucosamine + ATP
Outputs: ADP + N-Acetyl-D-glucosamine 6-phosphate
Takes place in: cell
Catalysed by: NAGK

Step 8. Phosphorylation
Inputs: ATP + D-Glucosamine
Outputs: ADP + D-Glucosamine 6-phosphate
Takes place in: cell
Catalysed by: GCK | HK2 | HK1 | HK3
Where:
  D-Glucosamine = 2-amino-2-deoxy-D-glucopyranose
Next: step 9

Step 9. Transference
Inputs: Acetyl-CoA + D-Glucosamine 6-phosphate
Outputs: CoA + N-Acetyl-D-glucosamine 6-phosphate
Takes place in: cell
Catalysed by: GNPNAT1
Where:
  CoA = coenzyme A

Step 10. Phosphorylation
Inputs: CTP + N-Glycolyl-neuraminic acid
Outputs: Pyrophosphate + CMP-N-glycolyl-neuraminic acid
Takes place in: cell
Catalysed by: CMAS
Where:
  N-Glycolyl-neuraminic acid = N-glycoloylneuraminate
  CMP-N-glycolyl-neuraminic acid = CMP-N-glycoloyl-beta-neuraminic acid

Participating genes (sub-pathways included) (15): CMAS, GCK, GFPT1, GFPT2, GNE, GNPDA1, GNPNAT1, HK1, HK2, HK3, NAGK, NANS, PGM3, RENBP, UAP1